IMP biosynthesis via de novo pathway in Crocosphaera subtropica (strain ATCC 51142 / BH68) (Cyanothece sp. (strain ATCC 51142))

Class: Purine metabolism

Sub-pathway: 5-amino-1-(5-phospho-D-ribosyl)imidazole from N(2)-formyl-N(1)-(5-phospho-D-ribosyl)glycinamide
Step 2 of 2: Phosphoribosylformylglycinamidine cyclo-ligase, gene purM (cce_3957), UniProt B1WPZ0, EC 6.3.3.1
  2-formamido-N(1)-(5-O-phospho-beta-D-ribosyl)acetamidine + ATP = 5-amino-1-(5-phospho-beta-D-ribosyl)imidazole + ADP + phosphate + H(+) [RHEA:23032]
  Location: Cytoplasm
  Evidence for the pathway: by sequence model
